SBML model, repository sybila/biodivine-boolean-models: Cacace2020 - Logical model of the regulatory network controlling T cell commitment (part 2 of 2)

Boolean approaches and extensions thereof are becoming increasingly popular to model signaling and regulatory networks, including those controlling cell differentiation, pattern formation and embryonic development. Here, we describe a logical modeling framework relying on three steps: the delineation of a regulatory graph, the specification of multilevel components, and the encoding of Boolean rules specifying the behavior of model components depending on the levels or activities of their regulators. Referring to a non-deterministic, asynchronous updating scheme, we present several complementary methods and tools enabling the computation of stable activity patterns, the verification of the reachability of such patterns, as well as the generation of mean temporal evolution curves and the computation of the probabilities to reach distinct activity patterns. We apply this logical framework to the regulatory network controlling T lymphocyte specification. This process involves cross-regulations between specific T cell regulatory factors and factors driving alternative differentiation pathways, which remain accessible during the early steps of thymocyte development. Many transcription factors needed for T cell specification are required in other hematopoietic differentiation pathways and are combined in a fine-tuned, time-dependent fashion to achieve T cell commitment. Using the software GINsim, we integrated current knowledge into a dynamical model, which recapitulates the main developmental steps from early progenitors entering the thymus up to T cell commitment, as well as the impact of various documented environmental and genetic perturbations. Our model analysis further enabled the identification of several knowledge gaps. The model, software and whole analysis workflow are provided in computer-readable and executable form to ensure reproducibility and ease extensions.

- Rag1: initial 0; levels 0-1. - GFi1: zebrafish embryos; Gfi1KD, in situ RNA hybridization. Wei, W. et al. Gfi1.1 regulates hematopoietic lineage differentiation during zebrafish embryogenesis. Cell Res. 18, 677–85 (2008). -Gata 3: Bcl2-transgenic thymocytes, Gata3 OE and culture with OP9 stromal cells or OP9 transfected with DL1 (to assess Gata3 Notch-dep and indep functions), mRNA analysis, Taghon, T., Yui, M. a & Rothenberg, E. V. Mast cell lineage diversion of T lineage precursors by the essential T cell transcription factor GATA-3. Nat. Immunol. 8, 845–55 (2007). -Delta: Bcl2 transgenic thymocytes; in vitro culture (+
- CD3e: initial 0; levels 0-1. - Bcl11b: Bcl11b-/- FL LSK, Bcl11b OE and subsequent in vitro diff into T cells (DLL4-IL7 medium), mRNA analysis, Ikawa, T. et al. An essential developmental checkpoint for production of the T cell lineage. Science 329, 93–6 (2010). - Notch signalling: Bcl2-transgenic thymocytes, Gata3 OE and culture with OP9 stromal cells or OP9 transfected with DL1 (to assess Gata3 Notch-dep and indep functions), mRNA analysis, Taghon, T., Yui, M. a & Rothenberg, E. V. Mast cell lineage diversion of T lineage precursors by the essential T cell transcription factor GATA-3. Nat. Immunol. 8, 845–55 (2007). -Pu.
- CD3g: initial 0; levels 0-1. - Delta: Bcl2-transgenic thymocytes, Gata3 OE and culture with OP9 stromal cells or OP9 transfected with DL1 (to assess Gata3 Notch-dep and indep functions), mRNA analysis, Taghon, T., Yui, M. a & Rothenberg, E. V. Mast cell lineage diversion of T lineage precursors by the essential T cell transcription factor GATA-3. Nat. Immunol. 8, 845–55 (2007). -Pu.1: Thy1+ fetal thymocytes; PU.1 OE + mRNA expression analysis. Franco, C. B. et al. Notch/Delta signaling constrains reengineering of pro-T cells by PU.1. Proc. Natl. Acad. Sci. U. S. A. 103, 11993–8 (2006). -Notch1: LSK BM progenitors; Notch1-
- Lat: initial 0; levels 0-1. -Delta: Bcl2 transgenic thymocytes; in vitro culture (+/- DL1), mRNA expression analysis. Taghon, T., Yui, M. a & Rothenberg, E. V. Mast cell lineage diversion of T lineage precursors by the essential T cell transcription factor GATA-3. Nat. Immunol. 8, 845–55 (2007). -Pu.1: Thy1+ fetal thymocytes; PU.1 OE + mRNA expression analysis. Franco, C. B. et al. Notch/Delta signaling constrains reengineering of pro-T cells by PU.1. Proc. Natl. Acad. Sci. U. S. A. 103, 11993–8 (2006). -E2A: E2A-/- Lin BM cells (cultured with S17 stromal cells and 4-hydroxytamoxifen (4-OHT) to activate the E47ER fusion
- Zap70: initial 0; levels 0-1. -Pu.1: Thy1+ fetal thymocytes; PU.1 OE + mRNA expression analysis. Franco, C. B. et al. Notch/Delta signaling constrains reengineering of pro-T cells by PU.1. Proc. Natl. Acad. Sci. U. S. A. 103, 11993–8 (2006). -E2A: Rag2-/- (DN3) and Rag2 -/- with anti-CD3e Ab (DN4) thymocytes; ChIP-seq. Miyazaki M. et al. The opposing roles of E2A and Id3 that orchestrate and enforce the naïve T cell fate. Nat Immun 12, 10, 992-1001 (2012). -Bcl11b: Bcl11b KO DN2a and DN2b; mRNA expression analysis. Li, L. et al. An Early T Cell Lineage Commitment Checkpoint Dependent on the Transcription Factor Bcl11b. Sci
- Hes1: initial 0; levels 0-1. -Delta: FL Lin-Kit+ cells; in vitro culture (+/-DL1) + mRNA expression analysis. Taghon, T. N., David, E.-S., Zúñiga-Pflücker, J. C. & Rothenberg, E. V. Delayed, asynchronous, and reversible T-lineage specification induced by Notch/Delta signaling. Genes Dev. 19, 965–78 (2005). -Pu.1: Thy1+ fetal thymocytes; PU.1 OE + mRNA expression analysis. Franco, C. B. et al. Notch/Delta signaling constrains reengineering of pro-T cells by PU.1. Proc. Natl. Acad. Sci. U. S. A. 103, 11993–8 (2006). -E2A (E47): E2A-/- Lin BM cells (cultured with S17 stromal cells and 4-hydroxytamoxifen (4-OHT) to activate t
- Notch_gene: initial 1; levels 0-2. -Nrarp: AKR1010 T-cell line; Nrarp OE + mRNA expression analysis of Notch responsive genes. Yun, T. J. & Bevan, M. J. Notch-regulated ankyrin-repeat protein inhibits Notch1 signaling: multiple Notch1 signaling pathways involved in T cell development. J. Immunol. 170, 5834–41 (2003). https://www.ncbi.nlm.nih.gov/pubmed/12794108 - NTC: Rag2-/- thymocytes, NIH-3T3 cell line. ChIP using CSL Ab, analysis of Notch1 reporter construct. Yashiro-Ohtani, Y. et al. Pre-TCR signaling inactivates Notch1 transcription by antagonizing E2A. Genes Dev. 23, 1665–76 (2009). -E2A: E2a-/- LMPP, mRNA expression pro
- NTC: initial 1; levels 0-1. Enforced expression of Deltex1 in hematopoietic progenitors results in B cell development at the expense of T cell development in fetal thymic organ culture and in vivo. Consistent with these effects, Deltex1 antagonizes Notch1 signaling in transcriptional reporter assays by inhibiting coactivator recruitment [2].
- Notch1_rec: initial 1; levels 0-1
- IL7Ra_gene: initial 0; levels 0-1. -E2A: E47: E2A-/- Lin BM cells (cultured with S17 stromal cells and 4-hydroxytamoxifen (4-OHT) to activate the E47ER fusion protein), mRNA expression analysis. Ikawa, T., Kawamoto, H., Goldrath, A. W. & Murre, C. E proteins and Notch signaling cooperate to promote T cell lineage specification and commitment. J. Exp. Med. 203, 1329–42 (2006). E2A: E2A-/- LMPP, mRNA expression analysis. Dias, S., Månsson, R., Gurbuxani, S., Sigvardsson, M. & Kee, L. NIH Public Access. 29, 217–227 (2009). -Gata3: Bcl2-transgenic thymocytes, Gata3 OE and culture with OP9 stromal cells or OP9-DL1 (to assess Gata3 N
- IL7Ra_act: initial 0; levels 0-1
- Stat5: initial 0; levels 0-1
- CD45: initial 0; levels 0-1
- CD44: initial 0; levels 0-1
- Deltex: initial 0; levels 0-1. - Gata3: adult DN1 thymocytes; Gata3 OE, mRNA expression analysis. Wang, H.-C., Perry, S. S. & Sun, X.-H. Id1 attenuates Notch signaling and impairs T-cell commitment by elevating Deltex1 expression. Mol. Cell. Biol. 29, 4640–52 (2009). -Delta: FL Lin-Kit+ cells; in vitro culture (+/- DL1), mRNA expression analysis. Taghon, T. N., David, E.-S., Zúñiga-Pflücker, J. C. & Rothenberg, E. V. Delayed, asynchronous, and reversible T-lineage specification induced by Notch/Delta signaling. Genes Dev. 19, 965–78 (2005). Thy1+ fetal thymocytes; in vitro culture (+/- DL1), mRNA expression analysis. Franco
- Nrarp: initial 1; levels 0-1. -Notch: AKR1010 T-cell line, Notch IC OE + mRNA expression analysis. Krebs, L. T., Deftos, M. L., Bevan, M. J. & Gridley, T. The Nrarp gene encodes an ankyrin-repeat protein that is transcriptionally regulated by the notch signaling pathway. Dev. Biol. 238, 110–9 (2001). 293T cells; Notch IC OE + analysis of Nrarp promoter activity. Pirot, P., van Grunsven, L. a, Marine, J.-C., Huylebroeck, D. & Bellefroid, E. J. Direct regulation of the Nrarp gene promoter by the Notch signaling pathway. Biochem. Biophys. Res. Commun. 322, 526–34 (2004). -PU.1 Spi1-/- DN1, DN2a, DN2b. mRNA analysis. Champheka
- MCSF: initial 0; levels 0-1; fixed
- IL7: initial 1; levels 0-1; fixed
- Delta: initial 1; levels 0-1; fixed

Logical rules
- CEBPb: level 1 if CEBPb = 0 and CEBPa = 1 and Pu1 = 2 or CEBPb = 1 and Pu1 = 2; otherwise 0
   inputs: CEBPb (activates), CEBPa (activates), Pu.1 (activates)
- CEBPa: level 1 if Pu1 = 2 and Foxo1 = 0 and Runx1 >= 1 and Hes1 = 0; otherwise 0
   inputs: Pu.1 (activates), Foxo1 (inhibits), Runx1 (activates), Hes1 (inhibits)
- Id2: level 1 if Pu1 >= 1 and EBF1 = 0 and HEB_E2A = 0 and Bcl11b = 0 and Gfi1 = 0; otherwise 0
   inputs: Pu.1 (activates), EBF1 (inhibits), HEB_E2A (inhibits), Bcl11b (inhibits), Gfi1 (inhibits)
- Id1: level 1 if Gfi1 = 0; otherwise 0
   inputs: Gfi1 (inhibits)
- Id3: level 1 if Scl = 0 and Pu1 = 0 and Lyl1 = 0 and prog_ass_Eprot = 1 and NTC = 0 and Stat5 = 1 or Scl = 0 and Pu1 = 0 and Lyl1 = 1 and prog_ass_Eprot = 1 and NTC = 0 or Scl = 0 and Pu1 = 2 and Lyl1 = 0 and prog_ass_Eprot = 1 and NTC = 0 and Stat5 = 1 or Scl = 0 and Pu1 = 2 and Lyl1 = 1 and prog_ass_Eprot = 1 and NTC = 0 or Scl = 1 and Pu1 = 0 and prog_ass_Eprot = 1 and NTC = 0 or Scl = 1 and Pu1 = 2 and prog_ass_Eprot = 1 and NTC = 0; otherwise 0
   inputs: Scl (activates), Pu.1 (dual effect), Lyl1 (activates), prog_ass_Eprot (activates), NTC (inhibits), Stat5 (activates)
- Scl: level 1 if Gata3 = 0 and HEB_E2A = 0 and Bcl11b = 0 and Gfi1 = 1 or Gata3 >= 1 and HEB_E2A = 0 and Bcl11b = 0; otherwise 0
   inputs: Gata3 (activates), HEB_E2A (inhibits), Bcl11b (inhibits), Gfi1 (activates)
- Scl_E2A: level 1 if Scl = 1 and E2A_protein = 1 and HEB_E2A = 0; otherwise 0
   inputs: Scl (activates), E2A_protein (activates), HEB_E2A (inhibits)
- Lmo2: level 1 if Pu1 = 2 and HEB_E2A = 0 and Gfi1 = 1; otherwise 0
   inputs: Pu.1 (activates), HEB_E2A (inhibits), Gfi1 (activates)
- Gfi1b: level 1 if Pu1 <= 1 and Gata3 >= 1 and HEB_E2A = 1 and Bcl11b = 0 and NTC = 1; otherwise 0
   inputs: Pu.1 (inhibits), Gata3 (activates), HEB_E2A (activates), Bcl11b (inhibits), NTC (activates)
- Kit: level 1 if Scl = 0 and Lmo2 = 0 and prog_ass_Eprot = 1 and Gata3 = 0 and Bcl11b = 0 and Stat5 = 1 or Scl = 0 and Lmo2 = 0 and prog_ass_Eprot = 1 and Gata3 >= 1 and Bcl11b = 0 or Scl = 0 and Lmo2 = 1 and prog_ass_Eprot = 1 and Bcl11b = 0 or Scl = 1 and prog_ass_Eprot = 1 and Bcl11b = 0; otherwise 0
   inputs: Scl (activates), Lmo2 (activates), prog_ass_Eprot (activates), Gata3 (activates), Bcl11b (inhibits), Stat5 (activates)
- Flt3: level 1 if Bcl11b = 0; otherwise 0
   inputs: Bcl11b (inhibits)
- Pu.1: level 1 if Pu1 >= 1 and Pax5 = 0 and Gata3 <= 1 and TCF1 = 0 and Runx1 = 1 and MCSF = 0 or Pu1 >= 1 and Pax5 = 0 and Gata3 <= 1 and TCF1 = 0 and Runx1 = 2 or Pu1 >= 1 and Pax5 = 0 and Gata3 <= 1 and TCF1 = 1 and Runx1 >= 1 or Pu1 >= 1 and Pax5 = 0 and Gata3 = 2 and Runx1 >= 1 or Pu1 >= 1 and Pax5 = 1 and Runx1 >= 1; level 2 if Pu1 >= 1 and Pax5 = 0 and Gata3 <= 1 and TCF1 = 0 and Runx1 = 1 and MCSF = 1; otherwise 0
   inputs: Pu.1 (activates), Pax5 (inhibits), Gata3 (inhibits), TCF1 (inhibits), Runx1 (dual effect), MCSF (activates)
- Lyl1: level 1 if Pu1 >= 1 and NTC = 0; otherwise 0
   inputs: Pu.1 (activates), NTC (inhibits)
- Hhex: level 1 if Scl = 0 and Lmo2 = 1 and Pu1 <= 1 or Scl = 1 and Pu1 <= 1; otherwise 0
   inputs: Scl (activates), Lmo2 (activates), Pu.1 (inhibits)
- Ikaros: level 1 if Pu1 = 1 and Runx1 >= 1; otherwise 0
   inputs: Pu.1 (dual effect), Runx1 (activates)
- EBF1: level 1 if CEBPb = 0 and CEBPa = 0 and Pu1 = 0 and EBF1 = 1 and Pax5 = 1 and Foxo1 = 1 and E2A_protein = 1 and Ets1 = 1 and Gata3 = 0 and NTC = 0 or CEBPb = 0 and CEBPa = 0 and Pu1 >= 1 and EBF1 = 0 and Foxo1 = 1 and E2A_protein = 1 and Ets1 = 1 and Gata3 = 0 and NTC = 0 and Stat5 = 1 or CEBPb = 0 and CEBPa = 0 and Pu1 >= 1 and EBF1 = 1 and Pax5 = 0 and Foxo1 = 1 and E2A_protein = 1 and Ets1 = 1 and Gata3 = 0 and NTC = 0 and Stat5 = 1 or CEBPb = 0 and CEBPa = 0 and Pu1 >= 1 and EBF1 = 1 and Pax5 = 1 and Foxo1 = 1 and E2A_protein = 1 and Ets1 = 1 and Gata3 = 0 and NTC = 0; otherwise 0
   inputs: CEBPb (inhibits), CEBPa (inhibits), Pu.1 (activates), EBF1 (activates), Pax5 (activates), Foxo1 (activates), E2A_protein (activates), Ets1 (activates), Gata3 (inhibits), NTC (inhibits), Stat5 (activates)
- Pax5: level 1 if CEBPa = 0 and EBF1 = 1; otherwise 0
   inputs: CEBPa (inhibits), EBF1 (activates)
- Foxo1: level 1 if CEBPa = 0 and EBF1 = 0 and E2A_protein = 1 or CEBPa = 0 and EBF1 = 1; otherwise 0
   inputs: CEBPa (inhibits), EBF1 (activates), E2A_protein (activates)
- Bcl11a: level 1 if Pu1 = 2 and Gata3 = 0; otherwise 0
   inputs: Pu.1 (activates), Gata3 (inhibits)
- E2A_gene: level 1 if Pu1 = 0 and Ikaros = 1 and EBF1 = 1 and Pax5 = 1 or Pu1 = 1 and Ikaros = 1 and EBF1 = 0 and NTC = 1 or Pu1 = 1 and Ikaros = 1 and EBF1 = 1 and Pax5 = 0 and NTC = 1 or Pu1 = 1 and Ikaros = 1 and EBF1 = 1 and Pax5 = 1; otherwise 0
   inputs: Pu.1 (dual effect), Ikaros (activates), EBF1 (activates), Pax5 (activates), NTC (activates)
- E2A_protein: level 1 if Id2 = 0 and E2A_gene = 1; otherwise 0
   inputs: Id2 (inhibits), E2A_gene (activates)
- Ets1: level 1 if Pu1 <= 1 and E2A_protein = 0 and Gata3 >= 1 and Bcl11b = 1 or Pu1 <= 1 and E2A_protein = 1; otherwise 0
   inputs: Pu.1 (inhibits), E2A_protein (activates), Gata3 (activates), Bcl11b (activates)
- Myb: level 1 if Pu1 = 1; otherwise 0
   inputs: Pu.1 (dual effect)
- prog_ass_Eprot: level 1 if Scl = 0 and Lmo2 = 0 and Lyl1 = 1 and E2A_protein = 1 or Scl = 0 and Lmo2 = 1 and E2A_protein = 1 or Scl = 1 and E2A_protein = 1; otherwise 0
   inputs: Scl (activates), Lmo2 (activates), Lyl1 (activates), E2A_protein (activates)
- CD25: level 1 if TCF1 = 1 and NTC = 1 and Stat5 = 1; otherwise 0
   inputs: TCF1 (activates), NTC (activates), Stat5 (activates)
- Runx3: level 1 if Scl = 1 and Pu1 = 0 and prog_ass_Eprot = 1; otherwise 0
   inputs: Scl (activates), Pu.1 (inhibits), prog_ass_Eprot (activates)
- Gata3: level 1 if Pu1 <= 1 and EBF1 = 0 and TCF1 = 0 and HEB_E2A = 1 and NTC = 1 or Pu1 <= 1 and EBF1 = 0 and TCF1 = 1 and HEB_E2A = 0 and Bcl11b = 1 and NTC = 1 or Pu1 <= 1 and EBF1 = 0 and TCF1 = 1 and HEB_E2A = 1 and NTC = 1; level 2 if Pu1 <= 1 and EBF1 = 0 and TCF1 = 1 and HEB_E2A = 0 and Bcl11b = 0 and NTC = 1; otherwise 0
   inputs: Pu.1 (inhibits), EBF1 (inhibits), TCF1 (activates), HEB_E2A (dual effect), Bcl11b (inhibits), NTC (activates)
- TCF1: level 1 if Pu1 <= 1 and EBF1 = 0 and Gata3 <= 1 and NTC = 1; otherwise 0
   inputs: Pu.1 (inhibits), EBF1 (inhibits), Gata3 (inhibits), NTC (activates)
- HEB_gene: level 1 if Pu1 = 1 and NTC = 1; otherwise 0
   inputs: Pu.1 (dual effect), NTC (activates)
- HEB: level 1 if HEB_gene = 1; otherwise 0
   inputs: HEB_gene (activates)
- HEB_E2A: level 1 if Id2 = 0 and Id3 = 0 and E2A_protein = 1 and HEB = 1; otherwise 0
   inputs: Id2 (inhibits), Id3 (inhibits), E2A_protein (activates), HEB (activates)
- Bcl11b: level 1 if Pu1 <= 1 and Gata3 >= 1 and TCF1 = 1 and HEB_E2A = 1 and Runx1 >= 1 and NTC = 1; otherwise 0
   inputs: Pu.1 (inhibits), Gata3 (activates), TCF1 (activates), HEB_E2A (activates), Runx1 (activates), NTC (activates)
- Runx1: level 1 if Scl = 0 and Pu1 >= 1 or Scl = 1 and Pu1 = 1 and prog_ass_Eprot = 0 or Scl = 1 and Pu1 = 2; level 2 if Scl = 1 and Pu1 = 0 and prog_ass_Eprot = 1 or Scl = 1 and Pu1 = 1 and prog_ass_Eprot = 1; otherwise 0
   inputs: Scl (activates), Pu.1 (dual effect), prog_ass_Eprot (activates)
- Lef1: level 1 if TCF1 = 1 and NTC = 1; level 2 if TCF1 = 0 and NTC = 1; otherwise 0
   inputs: TCF1 (inhibits), NTC (activates)
- Gfi1: level 1 if CEBPa = 0 and Pu1 <= 1 and HEB_E2A = 1 or CEBPa = 1 and Pu1 <= 1; otherwise 0
   inputs: CEBPa (activates), Pu.1 (inhibits), HEB_E2A (activates)
- pTa: level 1 if Scl = 0 and prog_ass_Eprot = 0 and Gata3 <= 1 and HEB_E2A = 1 and Bcl11b = 1 and NTC = 1; otherwise 0
   inputs: Scl (inhibits), prog_ass_Eprot (inhibits), Gata3 (inhibits), HEB_E2A (activates), Bcl11b (activates), NTC (activates)
- TCRb: level 1 if Ets1 = 1 and Gata3 >= 1 and HEB_E2A = 1 and Bcl11b = 1 and Runx1 >= 1; otherwise 0
   inputs: Ets1 (activates), Gata3 (activates), HEB_E2A (activates), Bcl11b (activates), Runx1 (activates)
- Rag1: level 1 if Pu1 <= 1 and Gata3 <= 1 and HEB_E2A = 0 and Runx1 <= 1 and Gfi1 = 0 and NTC = 1 or Pu1 <= 1 and Gata3 <= 1 and HEB_E2A = 0 and Runx1 <= 1 and Gfi1 = 1 or Pu1 <= 1 and Gata3 <= 1 and HEB_E2A = 1 and Runx1 <= 1; otherwise 0
   inputs: Pu.1 (inhibits), Gata3 (inhibits), HEB_E2A (activates), Runx1 (inhibits), Gfi1 (activates), NTC (activates)
- CD3e: level 1 if Pu1 <= 1 and HEB_E2A = 0 and Bcl11b = 0 and NTC = 1 or Pu1 <= 1 and HEB_E2A = 0 and Bcl11b = 1 or Pu1 <= 1 and HEB_E2A = 1; otherwise 0
   inputs: Pu.1 (inhibits), HEB_E2A (activates), Bcl11b (activates), NTC (activates)
- CD3g: level 1 if Pu1 <= 1 and HEB_E2A = 1 and NTC = 1; otherwise 0
   inputs: Pu.1 (inhibits), HEB_E2A (activates), NTC (activates)
- Lat: level 1 if Pu1 <= 1 and HEB_E2A = 0 and NTC = 1 or Pu1 <= 1 and HEB_E2A = 1; otherwise 0
   inputs: Pu.1 (inhibits), HEB_E2A (activates), NTC (activates)
- Zap70: level 1 if Pu1 <= 1 and HEB_E2A = 1 and Bcl11b = 1; otherwise 0
   inputs: Pu.1 (inhibits), HEB_E2A (activates), Bcl11b (activates)
- Hes1: level 1 if Pu1 <= 1 and HEB_E2A = 1 and NTC = 1; otherwise 0
   inputs: Pu.1 (inhibits), HEB_E2A (activates), NTC (activates)
- Notch_gene: level 1 if Lyl1 = 0 and Pax5 = 0 and HEB_E2A = 1 and NTC = 1 and Nrarp = 1 or Lyl1 = 1 and Pax5 = 0 and HEB_E2A = 1 and Nrarp = 1; level 2 if Lyl1 = 0 and Pax5 = 0 and HEB_E2A = 1 and NTC = 1 and Nrarp = 0 or Lyl1 = 1 and Pax5 = 0 and HEB_E2A = 1 and Nrarp = 0; otherwise 0
   inputs: Lyl1 (activates), Pax5 (inhibits), HEB_E2A (activates), NTC (activates), Nrarp (inhibits)
- NTC: level 1 if Notch1_rec = 1 and Deltex = 0; otherwise 0
   inputs: Notch1_rec (activates), Deltex (inhibits)
- Notch1_rec: level 1 if Notch_gene >= 1 and Delta = 1; otherwise 0
   inputs: Notch_gene (activates), Delta (activates)
- IL7Ra_gene: level 1 if Pu1 = 0 and Notch_gene >= 1 or Pu1 >= 1; otherwise 0
   inputs: Pu.1 (activates), Notch_gene (activates)
- IL7Ra_act: level 1 if IL7Ra_gene = 1 and IL7 = 1; otherwise 0
   inputs: IL7Ra_gene (activates), IL7 (activates)
- Stat5: level 1 if IL7Ra_act = 1; otherwise 0
   inputs: IL7Ra_act (activates)
- CD45: level 1 if Scl_E2A = 1 and Gata3 = 2; otherwise 0
   inputs: Scl_E2A (activates), Gata3 (activates)
- CD44: level 1 if Pu1 >= 1; otherwise 0
   inputs: Pu.1 (activates)
- Deltex: level 1 if HEB_E2A = 0 and NTC = 1; otherwise 0
   inputs: HEB_E2A (inhibits), NTC (activates)
- Nrarp: level 1 if NTC = 1; otherwise 0
   inputs: NTC (activates)